XAF1 (Homo sapiens): relations recorded in Comparative Toxicogenomics Database
Gene-to-gene relations here were derived automatically, often by joining two papers through a shared chemical. They need not mean that one gene acts on the other.

XAF1 changes the state of CASP3 [PMID 28507149]; PARP1 [PMID 28507149].
XAF1 controls expression of BIRC5 [PMID 28122345]; CDKN1A [PMID 28507149]; MT1A; MT2A [PMID 28507149]; XIAP [PMID 28122345].
XAF1 has its expression controlled by EGF [PMID 28507149]; ESRRA [PMID 24967384]; IGF1 [PMID 28507149]; IL6 [PMID 28507149]; IRF1 [PMID 16530516]; MT1A; MT2A [PMID 28507149]; MTF1 [PMID 28507149]; TGFB1 [PMID 28507149].
XAF1 has its state changed by ABCG2 [PMID 28507149, 37660740]; ALDH1A1 [PMID 16530516, 27793605]; ALDH1A2 [PMID 10862743, 12547725, 16166285, 16368932, 16530516, 16818722 and 4 more]; ALDH1A3 [PMID 16207763, 16530516, 16836633, 17473173, 17526768, 18831967 and 1 more]; CYP26A1 [PMID 16530516, 18059332]; CYP26B1 [PMID 16530516, 29379198]; ESR1 [PMID 28507149, 31689473]; GCLC [PMID 28507149]; HCAR2 [PMID 16386710, 16530516]; HCAR3 [PMID 16386710, 16530516]; HMOX1 [PMID 16530516, 21660147]; MT1A [PMID 22995156, 28507149]; MT2A [PMID 20303360, 21328412, 28507149]; PPARG [PMID 16530516]; PTGDS [PMID 16386710, 16530516]; PTGS1 [PMID 16386710, 16530516]; RDH10 [PMID 16530516, 16982809]; SDR16C5 [PMID 16530516, 27793605]; SLC11A2 [PMID 12388109, 22562489, 28507149, 28904291]; SLC39A14 [PMID 28507149, 28904291]; SLC39A8 [PMID 22345571, 26102734, 28507149, 34822840]; SLC47A1 [PMID 27871888, 28507149]; SLC47A2 [PMID 27871888, 28507149]; TNF [PMID 22345571, 28507149]; TRPM7 [PMID 28507149, 32080757].
XAF1 has its state changed by TRPV5 [PMID 23968883, 28507149]; TRPV6 [PMID 21146870, 23968883, 28507149].
XAF1 is affected by (-)-epigallocatechin 3-gallate [PMID 32512070]; 17beta-estradiol [PMID 21185374]; 2,2',4,4'-Tetrabromodiphenyl ether [PMID 23146750]; 2,2',5,5'-tetrachlorobiphenyl [PMID 36804509]; 3,3',4,4',5-pentachlorobiphenyl [PMID 23146750]; 4,4'-sulfonyldiphenol [PMID 31601247]; 5-aza-2'-deoxycytidine [PMID 15843754, 17195906, 18250043, 19732952]; 5-azacytidine [PMID 19077051, 19549372]; 5-fluorouracil [PMID 28507149]; Arsenic Trioxide [PMID 24356939]; BKM120 [PMID 36139627]; CGP 52608 [PMID 28238834]; Copper [PMID 28507149]; Delta(9)-tetrahydrocannabinol [PMID 29691375]; S-(1,2-dichlorovinyl)-L-cysteine [PMID 35811015]; Zinc deficiency [PMID 28507149]; aflatoxin B1 [PMID 27153756]; all-trans-retinoic acid [PMID 16530516, 33167477]; alpha phellandrene [PMID 25075043]; arsenite(3-) [PMID 23974009]; avobenzone [PMID 31016361]; benzo[a]pyrene [PMID 24356939, 27901495]; birabresib [PMID 35486664]; bortezomib [PMID 20977926]; butanal [PMID 26079696].
XAF1 is affected by cadmium atom [PMID 28507149]; curcumin [PMID 21594647]; cyclophosphamide [PMID 24356939]; cyclosporin A [PMID 20106945, 25562108, 27989131]; dimethylarsinous acid [PMID 20886546]; disodium selenite [PMID 24383545]; diuron [PMID 35967413]; ethyl methanesulfonate [PMID 23649840]; etoposide [PMID 28507149]; formaldehyde [PMID 23649840]; hydroquinone [PMID 31256213]; leupeptin [PMID 28507149]; lipopolysaccharide [PMID 35811015]; methotrexate [PMID 24967384]; methyl methanesulfonate [PMID 23649840]; methylarsonous acid [PMID 22108045, 25177542]; naphthoquinone [PMID 23811387]; nickel atom [PMID 24768652, 25583101]; nickel sulfate [PMID 22714537]; ochratoxin A [PMID 24356939]; paracetamol [PMID 21420995, 25704631, 33387578]; perfluorononanoic acid [PMID 32588087]; perfluorooctane-1-sulfonic acid [PMID 27153767]; perfluorooctanoic acid [PMID 37738295]; silver molecular entity [PMID 29703973].
XAF1 is affected by sodium arsenite [PMID 23876855, 34032870, 37682722]; sotorasib [PMID 36139627]; sulforaphane [PMID 26833863]; temozolomide [PMID 28122345, 31758290]; trametinib [PMID 36139627]; urethane [PMID 28818685]; vanadyl sulfate [PMID 16330358].
XAF1 is in a complex with IRF1; MTF1; RORA.